Reaction: anthraniloyl-CoA (MNXM1182) = benzoyl-CoA (MNXM1363941) + NH4(+) (MNXM729302)
Not balanced or not checked.
Compounds:
- anthraniloyl-CoA (MNXM1182; chebi:57331), C28H37N8O17P3S, charge -4, SMILES CC(C)(COP(=O)([O-])OP(=O)([O-])OC[C@H]1O[C@@H](N2C=NC3=C2N=CN=C3N)[C@H](O)[C@@H]1OP(=O)([O-])[O-])[C@@H](O)C(=O)NCCC(=O)NCCSC(=O)C1=CC=CC=C1N
- benzoyl-CoA (MNXM1363941; chebi:57369), C28H36N7O17P3S, charge -4, SMILES CC(C)(COP(=O)([O-])OP(=O)([O-])OC[C@H]1O[C@@H](N2C=NC3=C2N=CN=C3N)[C@H](O)[C@@H]1OP(=O)([O-])[O-])[C@@H](O)C(=O)NCCC(=O)NCCSC(=O)C1=CC=CC=C1
- NH4(+) (MNXM729302; chebi:28938), H4N, charge 1, SMILES [H][N+]([H])([H])[H]

The same reaction in each source database:
- KEGG: Anthraniloyl-CoA + 2 H+ <=> Benzoyl-CoA + Ammonia
- MetaCyc: anthraniloyl-CoA <=> benzoyl-CoA + ammonium
- ModelSEED: 3 H+ + Anthranilyl-CoA = NH3 + Benzoyl-CoA
- ModelSEED: 3 H+ + Anthranilyl-CoA = Benzoyl-CoA + NH4+

Names: R05585
EC numbers: 1.4.-.-
Source identifiers: KEGG R05585, MetaCyc AMBENCOATHAUERA-RXN, ModelSEED rxn03865, ModelSEED rxn44004
MetaNetX MNXR109700
